nemiralisib
Type: synthetic organic

Targets:
Kv11.1 [KCNH2] (inhibitor, inhibition; pIC50 5.5; human; PMID 26301626)
phosphatidylinositol-4,5-bisphosphate 3-kinase catalytic subunit alpha [PIK3CA] (inhibitor, inhibition; pIC50 5.3; human; PMID 26301626)
phosphatidylinositol-4,5-bisphosphate 3-kinase catalytic subunit beta [PIK3CB] (inhibitor, inhibition; pIC50 5.8; human; PMID 26301626)
phosphatidylinositol-4,5-bisphosphate 3-kinase catalytic subunit delta [PIK3CD] (inhibitor, inhibition, selective; pIC50 9.9; human; PMID 26301626)
phosphatidylinositol-4,5-bisphosphate 3-kinase catalytic subunit gamma [PIK3CG] (inhibitor, inhibition; pIC50 5.2; human; PMID 26301626)